Equation: N(3)-fumaramoyl-(S)-2,3-diaminopropanoate + L-valine + ATP = dapdiamide A + ADP + phosphate + H(+)
Left side:
- N(3)-fumaramoyl-(S)-2,3-diaminopropanoate [N3-fumaramoyl-(S)-2,3-diaminopropanoic acid zwitterion]: CHEBI:84331; formula C7H11N3O4, charge 0; SMILES NC(=O)/C=C/C(=O)NC[C@H]([NH3+])C(=O)[O-]
- L-valine [L-valine zwitterion]: CHEBI:57762; formula C5H11NO2, charge 0; SMILES CC(C)[C@H]([NH3+])C(=O)[O-]
- ATP [ATP(4−)]: CHEBI:30616; formula C10H12N5O13P3, charge -4; SMILES Nc1ncnc2c1ncn2[C@@H]1O[C@H](COP(=O)([O-])OP(=O)([O-])OP(=O)([O-])[O-])[C@@H](O)[C@H]1O
Right side:
- dapdiamide A [dapdiamide A zwitterion]: CHEBI:84320; formula C12H20N4O5, charge 0; SMILES CC(C)[C@H](NC(=O)[C@@H]([NH3+])CNC(=O)/C=C/C(N)=O)C(=O)[O-]
- ADP [ADP(3−)]: CHEBI:456216; formula C10H12N5O10P2, charge -3; SMILES Nc1ncnc2c1ncn2[C@@H]1O[C@H](COP(=O)([O-])OP(=O)([O-])[O-])[C@@H](O)[C@H]1O
- phosphate [hydrogenphosphate]: CHEBI:43474; formula HO4P, charge -2; SMILES O=P([O-])([O-])O
- H(+) [hydron]: CHEBI:15378; formula H, charge 1; SMILES [H+]
Reaction SMILES (left to right): NC(=O)/C=C/C(=O)NC[C@H]([NH3+])C(=O)[O-].CC(C)[C@H]([NH3+])C(=O)[O-].NC1=NC=NC2=C1N=CN2[C@@H]1O[C@H](COP(=O)([O-])OP(=O)([O-])OP(=O)([O-])[O-])[C@@H](O)[C@H]1O>>CC(C)[C@H](NC(=O)[C@@H]([NH3+])CNC(=O)/C=C/C(N)=O)C(=O)[O-].NC1=NC=NC2=C1N=CN2[C@@H]1O[C@H](COP(=O)([O-])OP(=O)([O-])[O-])[C@@H](O)[C@H]1O.O=P([O-])([O-])O.[H+]
Status: approved, chemically balanced.

Enzymes curated in Swiss-Prot (1 proteins, 1 organisms):
- Enterobacter agglomerans (Erwinia herbicola) (Pantoea agglomerans): ddaF (E2JA31; experimental; PMID:19807062)

Literature: PMID:20945916, PMID:19807062

Enzyme classification: EC 6.3.2.47, dapdiamide synthase
Cross-references: MetaCyc RXN-16291; KEGG R10942
Rhea entry RHEA:44344.
